Insults to airway epithelial cells, their impact on UPR and the consequences of UPR activation
Understanding the impact of ER stress on lung physiology. Zhiling Fu, et al. Front Cell Dev Biol. 2024;12(NA). PMC11688383, F2

The insults to airway epithelial cells, their impact on UPR and the consequences of UPR activation. Cigarette smoke, pollution, aging, and pathogens invade airway epithelial cells, causing oxidative stress, inflammatory responses, and cellular damage. These insults lead to the accumulation of misfolded or unfolded proteins within the ER lumen.The three signaling pathways of UPR are activated. PERK activation increases the formation of the transcription factor ATF4 that reduces protein synthesis. IRE1 activation results in the production of sXBP1, enhancing the protein folding capacity of the endoplasmic reticulum. Activated ATF6 stimulates the expression of UPR-related genes. Normally, the protective UPR and apoptotic signals are in a balanced state in a cell; however, this equilibrium might incline towards the proapoptotic condition as the damage worsens. If the UPR can successfully alleviate ER stress, the cell can restore protein homeostasis and thus survive. If ER stress persists, the UPR signal can activate the apoptotic pathway, leading to cell death

Automatic matches of the figure's words to Homo sapiens gene names (unchecked): ATF6, XBP1, ATF4
